Regulator: MEIS2 (Meis homeobox 2)
Species: Homo sapiens
Database: CollecTRI2
Regulator class: DNA-binding transcription factor
Content: signed links from curated resources and from text mining of abstracts (ExTRI2); counts in brackets are statements of an increase or a decrease

Activated targets (28):
- ACKR5 (atypical chemokine receptor 5): ExTRI2; PMID 32116021
- ALDH1A2 (aldehyde dehydrogenase 1 family member A2): ExTRI2; PMID 21497760
- ALPP (alkaline phosphatase, placental): ExTRI2; PMID 26221261
- BGLAP (bone gamma-carboxyglutamate protein): ExTRI2; PMID 26221261
- CDH1 (cadherin 1): SIGNOR, NTNU Curated (3 up, 0 down); PMID 21746878
- CDKN2A (cyclin dependent kinase inhibitor 2A): SIGNOR, NTNU Curated (3 up, 0 down); PMID 21746878
- CDKN2B (cyclin dependent kinase inhibitor 2B): ExTRI2, Pavlidis2021 (3 up, 0 down); PMID 21746878
- CLEC4M (C-type lectin domain family 4 member M): ExTRI2; PMID 32116021
- DLX1 (distal-less homeobox 1): ExTRI2; PMID 18706405
- DRD1 (dopamine receptor D1): TFactS, GOA; PMID 20100814, 10764806
- EGR2 (early growth response 2): ExTRI2; PMID 18787068
- EPHA8 (EPH receptor A8): ExTRI2, NTNU Curated (2 up, 0 down); PMID 17178831
- FOXM1 (forkhead box M1): ExTRI2 (2 up, 0 down); PMID 25210800
- HAND2 (heart and neural crest derivatives expressed 2): ExTRI2; PMID 36247013
- IBSP (integrin binding sialoprotein): ExTRI2; PMID 26221261
- KRT19 (keratin 19): ExTRI2, NTNU Curated (2 up, 0 down); PMID 20808819
- LGMN (legumain): ExTRI2; PMID 32116021
- MRC1 (mannose receptor C-type 1): ExTRI2; PMID 32116021
- NOTCH1 (notch receptor 1): ExTRI2; PMID 30594396
- PAX6 (paired box 6): ExTRI2, GEREDB, Pavlidis2021 (5 up, 0 down); PMID 20523026, 12183364, 21368052, 27918583, 36413568
- PBX1 (PBX homeobox 1): ExTRI2; PMID 36247013
- PLXNC1 (plexin C1): ExTRI2; PMID 32116021
- PPP3CC (protein phosphatase 3 catalytic subunit gamma): ExTRI2; PMID 37660994
- SIX3 (SIX homeobox 3): ExTRI2; PMID 35156680
- SLCO2A1 (solute carrier organic anion transporter family member 2A1): ExTRI2; PMID 32116021
- SP7 (Sp7 transcription factor): ExTRI2; PMID 26221261
- TWIST1 (twist family bHLH transcription factor 1): ExTRI2; PMID 30594396
- ZNF503 (zinc finger protein 503): ExTRI2; PMID 35156680

Repressed targets (3):
- RELA (RELA proto-oncogene, NF-kB subunit): ExTRI2; PMID 33975520
- HMGB3 (high mobility group box 3): ExTRI2 (1 up, 1 down); PMID 35416122, 33910926
- TGFBR2 (transforming growth factor beta receptor 2): NTNU Curated; PMID 22028617

Targets with no sign in the literature, given a positive sign by the database's default rules (8):
- CCNE1 (cyclin E1): ExTRI2; PMID 30975979
- CD226 (CD226 molecule): ExTRI2; PMID 30975979
- IL17RB (interleukin 17 receptor B): TRRUST; PMID 25043012
- KLRK1 (killer cell lectin like receptor K1): ExTRI2; PMID 30975979
- PAGR1 (PAXIP1 associated glutamate rich protein 1): ExTRI2; PMID 32616504
- SHOX2 (SHOX homeobox 2): ExTRI2; PMID 32169905
- TAL1 (TAL bHLH transcription factor 1, erythroid differentiation factor): ExTRI2; PMID 30526668
- TIMP3 (TIMP metallopeptidase inhibitor 3): ExTRI2; PMID 36499314
